MYH7B (Homo sapiens): relations recorded in Comparative Toxicogenomics Database

MYH7B is affected by 8-Br-cAMP [PMID 22079614]; Arsenic [PMID 25304211]; aristolochic acid A [PMID 33212167]; benzo[a]pyrene [PMID 27901495, 32234424]; bisphenol A [PMID 31830493]; diuron [PMID 35967413]; doxorubicin [PMID 29803840]; rotenone [PMID 29955902]; triclosan [PMID 30510588]; valproic acid [PMID 29154799].